Pathway: riboflavin biosynthesis
Organism: Staphylococcus aureus (strain Mu3 / ATCC 700698)

Class: Cofactor biosynthesis

Sub-pathway: riboflavin from 2-hydroxy-3-oxobutyl phosphate and 5-amino-6-(D-ribitylamino)uracil
Step 1 of 2: 6,7-dimethyl-8-ribityllumazine synthase, gene ribH (SAHV_1753), UniProt A7X3K7, EC 2.5.1.78
  (2S)-2-hydroxy-3-oxobutyl phosphate + 5-amino-6-(D-ribitylamino)uracil = 6,7-dimethyl-8-(1-D-ribityl)lumazine + phosphate + 2 H2O + H(+) [RHEA:26152]
  Function: Catalyzes the formation of 6,7-dimethyl-8-ribityllumazine by condensation of 5-amino-6-(D-ribitylamino)uracil with 3,4-dihydroxy-2-butanone 4-phosphate. This is the penultimate step in the biosynthesis of riboflavin.
  Evidence for the pathway: by sequence model
